Drug Discovery Approaches to Target Wnt Signaling in Cancer Stem Cells
Drug Discovery Approaches to Target Wnt Signaling in Cancer Stem Cells. Joshua C. Curtin, et al. Oncotarget. 2010 Nov;1(7):563-577. PMC3248130, F2

The Wnt signaling pathway is comprised of extracellular, cytoplasmic and nuclear signaling events that are amenable to therapeutic intervention. Dysregulation at these stages are common in numerous cancers, captured in the white boxes. Upon entering the nucleus and interacting with TCF/LEF and various co-activators, β-catenin drives transcription of programs critical for CSCs, tumor cells and EMT.
